Impairment, Endothelial network
Key event 110, AOP-Wiki

Level of organisation: Cellular
Organ: embryo
Component: process endothelium development (GO:0003158), action abnormal
Upstream events: Reduction, Angiogenesis; reduced production, VEGF
Downstream events: Insufficiency, Vascular; Altered, Cardiovascular development/function
Taxa (evidence): Vertebrates (high)
Life stages: Embryo (high), Development (high)
Sex: Unspecific (high)

Part of:
- Disruption of VEGFR Signaling Leading to Developmental Defects (AOP 43, as key event)
- Aryl hydrocarbon receptor activation leading to early life stage mortality, via reduced VEGF (AOP 150, as key event)

How it works:
In embryological terms, the angiogenic cycle entails a stepwise progression of formation, maturation, and stabilization of the microvasculature [Hanahan, 1997; Drake et al. 2007; Chung and Ferrara 2011; Knudsen and Kleinstreuer, 2011; Coultas et al. 2005; Huang, 2020]. This level of impairment of blood vessel morphogenesis best maps to Gene Ontology (GO) annotations: GO:001885 for ‘endothelial cell development’, which is defined as “The progression of an endothelial cell over time, from its formation to the mature structure”; and/or GO:0045601 for ‘regulation of endothelial cell differentiation’, defined as “Any process that stops, prevents, or reduces the frequency, rate or extent of endothelial cell differentiation”. The numbers of curated genes associated with these categories in the MGI database (http://www.informatics.jax.org/vocab/gene_ontology/) are 75 genes and 44 genes, respectively, for a total of 97 genes altogether. In addition, pericyte-endothelial interactions are indispensable for maturation and stabilization via broader signaling pathways (eg, VEGFA, PDGFB, Notch-DLL4, AGPNT, Norrin, TGF-β) that have been characterized during patterning neovascularization [Azam et al. 2018; Huang, 2020]. Neovascular stabilization is an active process that requires specific cellular signaling, including pro-angiogenic pathways such as VEGF and FGF, angiopoietin-Tie2 for endothelial cell survival and junction stabilization, PDGF and TGF-β signaling that modify mural cell (pericytes, vascular smooth muscle cells) functions to fortify vessel integrity [Murakami, 2012]. Breakdown of these signaling systems results in pathological hyperpermeability and/or genetic vascular abnormalities such as vascular malformations, ultimately progressing to hemorrhage and edema. Vascular mural cells are recruited to the endothelial network by endothelial cell signals [Sinha and Santoro, 2018]. A number of anti-angiogenic compounds, including Vatalanib and Thalidomide, have been shown to impair neovascularization during developmental angiogenesis [Tran et al. 2007; Therapontos et al. 2009; Jang et al. 2009; Rutland et al. 2009; Tal et al. 2014; Vargesson, 2015; Beedie et al. 2016; Ellis-Hutchings et al. 2017; Kotini et al. 2020]. In exposed zebrafish embryos, early effects of potential vascular disrupting chemicals (pVDCs) invoke changes to the anatomical development of intersegmental vessels from the dorsal aorta [Tran et al. 2007; Tal et al. 2014; McCollum et al. 2017]. Thalidomide, for example, has been shown to primarily disrupt immature vascular networks versus more mature vasculature in the embryo [Therapontos et al. 2009; Beedie et al. 2016a, 2016b, 2017]. Evidence for KE:110 in human studies is indirect, based on the association of malformations with altered vascular patterns and exposure to anti-angiogenic drugs in women of reproductive potential or during pregnancy [Husain et al. 2008; van Gelder et al. 2010; Gold et al. 2011; Ligi et al. 2014; Vargesson and Hootnick, 2017]. Key nodes in the ontogenetic regulation of angiogenesis have been investigated with human cell-based high-throughput assay (HTS) platforms in ToxCast to screen for pVDCs acting on the formation, maturation and/or stabilization of endothelial networks [Houck et al. 2009; Knudsen et al. 2011; Kleinstreuer et al. 2014; Saili et al. 2019; Zurlinden et al. 2020].

How it is measured or detected:
Microvascular structure: Endothelial network formation can be monitored quantitatively in vitro using different human cell-based angiogenesis assays that score endothelial cell migration, cell counts, tubule counts, tubule length, tubule area, tubule intensity, and node counts [Muller et al. 2002; Masckauchan et al. 2005; Sarkanen et al. 2010; Knudsen et al. 2016; Nguyen et al. 2017; Toimela et al. 2017; Saili et al. 2019; Zurlinden et al. 2020]. Cell types commonly employed are human umbilical endothelial cells (HUVECs) and more recently endothelial cells derived from human induced pluripotent stem cells (iPSC-ECs) through various differentiation and purification protocols [Belair et al. 2015 and 2016; Iwata et al. 2017; Bezenah et al. 2018; van Duinen et al. 2019 and 2020]. Synthetic hydrogels are shown to promote robust in vitro network formation by HUVEC or iPSC-ECs in response to angiogenic factors as superior sensitivity and reproducibility to detect pVDCs [Nguyen et al. 2017]. Although endothelial cell models of migration, proliferation, apoptosis, and tube formation are popular due to their simplicity and throughput, these assays lack the biological complexity of an in vivo system. Animal models, including the chick chorioallantoic membrane assay, corneal neovascularization assay, and 3D embedded matrices preserve biological complexity but are costly and low throughput [Tran et al. 2007]. Endothelial-specific transgenic zebrafish reporter embryos thus provide a test system that combines the biological complexity of in vivo models with automated high-throughput screening (HTS).
Maturation and stabilization: Chemical effects may be detected by HTS assays for phenotypic profiling in endothelial co-culture systems based on specific biomarker protein readouts [Kleinstreuer et al. 2014]. The ToxCast portfolio includes eight human cell-based systems for screening chemicals that disrupt physiologically important cell-cell signaling pathways, including vascular biology. The endpoints measured can be closely linked to in vivo outcomes. Local signals may act through several receptor modalities, including receptor tyrosine kinases (RTKs), G-protein coupled receptors (GPCRs), and glycosyl phosphatidyl-inositol (GPI)-anchored receptors as part of a ToxCast in vitro signature for profiling potential vascular disrupting compounds (pVDCs) [Knudsen and Kleinstreuer, 2011; Kleinstreuer et al. 2013; Tal et al. 2017; Saili et al. 2019].
Assessing weight of evidence with a ToxCast pVDC predictive signature assays for KE:110:
https://aopwiki.org/wiki/index.php/File:KleinstreuerKnudsenAOPVascularDisruption.jpg
ToxCast HTS predictions for 38 potential pVDCs and non-pVDCs were tested across ten in vitro platforms from laboratories addressing different aspects of the vasculogenic/angiogenic cycle. Three tubulogenesis platforms used traditional HUVECs [Sarkanen et al. 2010; Toimela et al. 2017]; 3D endothelial sprouting and network assays used endothelial cells derived from human induced pluripotent stem cells (iPSCs) [Belair et al. 2016b; Nguyen et al. 2017; Zurlinden et al. 2020]; microvessel outgrowth in rat fetal aortic explants [Ellis-Hutchings et al. 2017] and transgenic endothelial reporter zebrafish lines [Tal et al. 2017; McCollum et al. 2017] rounded out the panel. While no single study confirmed all of the pVDC predictions, the combined vascular disrupting effects across all studies aligned well with the in silico predictions (87% accuracy; positive predictive value of 93%, negative predictive value of 73%) [Saili et al. 2019]. ToxCast assay features input to the prediction model were detected as follows.
Vascular cell adhesion molecule 1 (VCAM1): the pVDC signature aggregates assays from the BioMAP Systems Predictive Toxicology panel [Kunkel et al., 2004; Houck et al., 2009] focusing here on chemical disruption of endothelial VCAM1 expression following stimulation by cytokines-growth factors. This assay endpoint is an in vitro surrogate for inflammatory cell recruitment per endothelial dysfunction and has been probed across five different cell systems: 4H (HUVECs stimulated with IL-4 + histamine); 3C (HUVECs stimulated with IL-1β + TNFα + IFNϒ); CASM3C (primary human coronary artery smooth muscle cells stimulated with IL-1β + TNFα + IFNϒ); LPS (HUVECs co-cultured with monocytes and stimulated with bacterial endotoxin); and hDFCGF (human dermal fibroblasts stimulated with IL-1β + TNFα + IFNϒ and EGF + bFGF + PDGF-BB)[Knudsen and Kleinstreuer, 2011, Kleinstreuer et al., 2014].
Angiogenic cytokines and chemokines: the pVDC signature aggregates features for LPS-induced TNFα protein expression (see BioMAP descriptor above), nuclear factor-kappa B (NFkB) mediated reporter gene activation (Attagene; cis- configuration), and caspase 8 enzymatic activity (NovaScreen; inhibition or activation). TNFα is a proinflammatory cytokine that can promote angiogenesis indirectly through NFkB-mediated expression of angiogenic growth factors or inhibit angiogenesis by direct effects on endothelial proliferation and survival. The pVDC signature also aggregates features for signaling activity of the pro-angiogenic cytokines interleukin-1 alpha (IL1a, a macrophage-derived activator of TNFα) and interleukin 6 (IL6). These cytokines act through the G-protein coupled receptors (GPCRs) IL1R and IL6R, respectively. CXCL8 (chemokine (C-X-C motif) ligand 8), formerly known as interleukin 8 (IL8), is angiogenic through its cognate GPCRs (CXCR1, CXCR2). In contrast to CXCL8, the chemokines CXCL9 (alias MIG, monokine induced by IFNϒ) and CXCL10 (alias IP10, interferon-inducible cytokine IP-10) are considered anti-angiogenic through their cognate receptor, CXCR3 [Knudsen et al. 2011; Kleinstreuer et al. 2013; Tal et al. 2017; Saili et al. 2019; Zurlinden et al. 2020].
Angiogenic growth factors: FGFs and VEGFs exert their effects on endothelial cell proliferation, migration, and differentiation via specific binding to receptor tyrosine kinases VEGFR and FGFR. The pVDC signature has features for liganding VEGFR1, VEGFR2, and VEGFR3 based on receptor kinase activity (RTK, inhibition or activation) from the NovaScreen biochemical profile [Sipes et al. 2013] and for down-regulation of VEGFR2 expression in the 4H BioMAP system (HUVECs stimulated with IL-4 + histamine, B). VEGFR1 is a non-signaling VEGF-A decoy receptor that can be cleaved from the cell surface; VEGFR2 is the most important VEGF-A receptor and a master switch for developmental angiogenesis; and VEGFR3 is a VEGF-C receptor up-regulated by Notch signals. The pVDC signature includes features for the basic helix-loop-helix transcription factors Aryl Hydrocarbon Receptor (AhR) and Hypoxia Inducible Factor-1 alpha (HIF1a) that are upstream regulators of VEGF gene expression during ischemia or hypoxia. HIF1a and AhR are measured in reporter assays (Attagene). In addition to HIF1a and AhR, the pVDC signature has features for the estrogen receptor alpha (ERa), also a trans-activator of VEGF expression. This included human ERa binding activity (NovaScreen), ERa reporter trans-activation (Attagene) and ERE (estrogen responsive element) reporter cis-activation (Attagene).
Angiogenic outgrowth: the ephrins (EFNA1 and EFNB2 in particular) couple VEGF signaling to angiogenic sprouting during early development of the embryonic vasculature (vasculogenesis, angiogenesis). The ToxCast pVDC signature included features for EPH-receptor tyrosine kinase biochemical activity (increased or decreased) for receptors EPHA1, EPHA2, EPHB1 and EPHB2 via their cognate cell membrane-anchored ligands (EFNAs). In contrast to the ephrin system, a number of chemicals had activity on diverse assays for urokinase-type plasminogen activator (uPA). That system, consisting of uPA (4 features) and its GPI-anchored receptor, uPAR (8 features) - both assayed in the BioMAP System [Kleinstreuer et al. 2014], functions in VEGFR2-induced changes to focal adhesion and extracellular matrix (ECM) degradation at the leading edge of endothelial cells during angiogenic sprouting. Binding of uPA to uPAR results in serine-protease conversion of plasminogen to plasmin that initiates a proteolytic cascade leading to degradation of the basement membrane and angiogenic sprouting. The uPA proteolytic cascade is suppressed by the serine protease inhibitor, endothelial plasminogen activator inhibitor type 1 (PAI1). The PAI1/uPA/uPAR assays report chemical effects on the system (up or down) across diverse cellular platforms: 4H, 3C, CASM3C, and hDFCGF noted above; BE3C (human bronchial epithelial cells stimulated with IL-1β + TNFα + IFNϒ); and KF3T (human keratinocytes + fibroblasts stimulated with IL-1β + TNFα + IFNϒ + TGF-β). The pVDC signature has features for thrombomodulin (THBD) and the thromboxane A2 (TBXA2) receptor that participate in the regulation of endothelial migration during angiogenic sprouting. THBD is a type I transmembrane glycoprotein that mediates regulator of uPA/uPAR and TBXA2 is an angiogenic eicosanoid generated by endothelial cyclooxygenase-2 (COX-2) following VEGF- or bFGF stimulation. THBD protein expression was monitored in the 3C and CASM3C BioMAP systems (up, down) and TBXA2 was assayed for ligand binding in the NovaScreen platform.
Endothelial cell migration and proliferation: the pVDC signature includes assays for human primary vascular cultures (endothelial and vascular smooth muscle cells). Assays for nuclear localization of beta-catenin (CTNB) are based on the principle that nuclear translocation activates pathways important for endothelial cell migration, proliferation and survival during capillary network formation in HUVEC cells [Muller et al. 2002; Masckauchan et al. 2005].
Vascular stabilization: The signature has features for transforming growth factor-beta 1 (TGF-b), which regulates vascular morphogenesis and integrity, and for Tie2 - a receptor tyrosine kinase activated by the angiopoietins (ANG1, ANG2) that function stabilize nascent vasculature. The pVDC signature has features for the anti-angiogenic phosphatases PTEN (phosphatase and tensin homolog), PTPN11 (tyrosine-protein phosphatase non-receptor type 11) and PTPN12, and endothelial-specific receptor tyrosine protein phosphatase beta (PTPRB). Matrix metalloproteinases (MMPs) 1/2/9 aggregate features on biochemical activity and cellular function of zinc-dependent endopeptidases MMP1, MMP2 and MMP9 that facilitate angiogenesis through ECM degradation by activated endothelial cells.

Taxonomic applicability:
Endothelial networks are necessary components of normal development. Direct evidence comes from the observation of severe dysmorphogenesis and embryolethality in genetic mouse models lacking a functional VEGF signaling pathway [Fong et al. 1995; Shalaby et al. 1995; Carmeliet et al. 1996; Maltepe et al. 1997; Abbott and Buckalew, 2000; Chan et al. 2002; Coultas et al. 2005; van den Akker et al. 2007; Eberlein et al. 2021]. These alterations may follow impairment of the primitive capillary network in the early embryo and extraembryonic membranes (vasculogenesis) or its subsequent expansion and patterning of the embryonic and placental vasculature (angiogenesis). Several anti-angiogenic compounds are known to impair these stages of vascular development across multiple vertebrate species (e.g., zebrafish, frog, chick, mouse, rat) [Tran et al. 2007; Therapontos et al. 2009; Jang et al. 2009; Rutland et al. 2009; Tal et al. 2014; Vargesson, 2015; Beedie et al. 2016; Ellis-Hutchings et al. 2017; Kotini et al. 2020]. Vascular patterning is known to be sensitive event in human pregnancy as well [Husain et al. 2008; van Gelder et al. 2010; Gold et al. 2011; Vargesson and Hootnick, 2017]. Anatomically, the stabilization and has varied themes for arterial, venous, and lymphatic channels [Beedie et al. 2017; Tal et al. 2017]. These events are mediated by angiogenic factors through receptor tyrosine kinases (RTKs), G-protein coupled receptors (GPCRs), and glycosyl phosphatidyl-inositol (GPI)-anchored receptors, and later vascular flow-mediated signals [Drake et al. 2007; Knudsen and Kleinstreuer, 2011]. These provide assayable targets for high-throughput screening (HTS) assays, and an open source of data screening hundreds of chemicals for impairment to the angiogenic cycle [Tran et al. 2007; Houck et al. 2009; Kleinstreuer et al. 2011; Knudsen et al. 2011 and 2013; Kleinstreuer et al. 2014; Tal et al. 2014 and 2017; McCollum et al. 2017; Saili et al. 2019; Zurlinden et al. 2020].

References:
Bishop ET, Bell GT, Bloor S, Broom IJ, Hendry NFK and Wheatley DN. An in vitro model of angiogenesis: Basic features. Angiogenesis. 1999 3(4): 335-344.
Chung AS, Ferrara N. Developmental and pathological angiogenesis. Annual review of cell and developmental biology. 2011;27:563-84. PubMed PMID: 21756109.
Coultas L, Chawengsaksophak K, Rossant J. Endothelial cells and VEGF in vascular development. Nature. 2005 Dec 15;438(7070):937-45. PubMed PMID: 16355211.
Hanahan D. Signaling vascular morphogenesis and maintenance. Science. 1997 Jul 4;277(5322):48-50. PubMed PMID: 9229772.
Knudsen TB, Kleinstreuer NC. Disruption of embryonic vascular development in predictive toxicology. Birth defects research Part C, Embryo today : reviews. 2011;93(4):312-23.
Masckauchan TN, Shawber CJ, Funahashi Y, Li CM, Kitajewski J. Wnt/beta-catenin signaling induces proliferation, survival and interleukin-8 in human endothelial cells. Angiogenesis. 2005;8(1):43-51. PubMed PMID: 16132617.
McCollum CW, Conde-Vancells J, Hans C, Vazquez-Chantada M, Kleinstreuer N, Tal T, Knudsen T, Shah SS, Merchant FA, Finnell RH, Gustafsson JA, Cabrera R and Bondesson M. Identification of vascular disruptor compounds by analysis in zebrafish embryos and mouse embryonic endothelial cells. Reprod Toxicol. 2017; 70: 60-69. PMID:27838387.
Muller T, Bain G, Wang X, Papkoff J. Regulation of epithelial cell migration and tumor formation by beta-catenin signaling. Experimental cell research. 2002 Oct 15;280(1):119-33. PubMed PMID: 12372345.
Nguyen EH, Daly WT, Le NNT, Farnoodian M, Belair DG, Schwartz MP, Lebakken CS, Ananiev GE, Saghiri MA, Knudsen TB, Sheibani N and Murphy WL. Versatile synthetic alternatives to Matrigel for vascular toxicity screening and stem cell expansion. Nat Biomed Eng. 2017; 1 PMID:29104816.
Saili KS, Franzosa JA, Baker NC, Ellis-Hutchings RG, Settivari RS, Carney EW, Spencer R, Zurlinden TJ, Kleinstreuer NC, Li S, Xia M and Knudsen TB. Systems Modeling of Developmental Vascular Toxicity. Curr Opin Toxicol. 2019; 15(1): 55-63. PMID:32030360.
Sarkanen JR, Mannerstrom M, Vuorenpaa H, Uotila J, Ylikomi T, Heinonen T. Intra-Laboratory Pre-Validation of a Human Cell Based in vitro Angiogenesis Assay for Testing Angiogenesis Modulators. Frontiers in pharmacology. 2010;1:147.
Tal T, Kilty C, Smith A, LaLone C, Kennedy B, Tennant A, McCollum CW, Bondesson M, Knudsen T, Padilla S and Kleinstreuer N. Screening for angiogenic inhibitors in zebrafish to evaluate a predictive model for developmental vascular toxicity. Reprod Toxicol. 2017; 70: 70-81. PMID:28007540.
Vargesson N. Vascularization of the developing chick limb bud: role of the TGFβ signalling pathway. J Anat. 2016 Jan, 202(1): 93-103. PMCID: PMC1571066.
Zurlinden TJ, Saili KS, Baker NC, Toimela T, Heinonen T and Knudsen TB. A cross-platform approach to characterize and screen potential neurovascular unit toxicants. Reprod Toxicol. 2020; 96: 300-315. PMID:32590145.